Relations of Homo sapiens XRCC6P1 in Comparative Toxicogenomics Database, through Pathway Commons

XRCC6P1 is affected by cadmium atom [PMID 33559965]; ethanol [PMID 29432896]; temozolomide [PMID 31758290].